SynGO synapse annotation of Add2
GO-CAM causal activity model. Organism: Mus musculus.
Rationale: Summary: Enriched environment triggers structural synaptic plasticity in the hippocampus that requires beta-adducin. Fig.2: "Enhanced Synapse Turnover in Mature Organotypic Slice Cultures Lacking β-Adducin" - "By contrast, β-Adducin-/- LMTs exhibited dramatic remodeling of filopodia and satellites (Figures 2A and 2B), suggesting enhanced synapse turnover in the absence of β-Adducin....reintroduction of GFP-β-Adducin into granule cells restored the stability of satellites and filopodia at LMTs of transduced neurons (Figure 2B)." - "we monitored spine turnover in the stratum radiatum of hippocampal CA1 in mature wild-type and β-Adducin-/- slice cultures. In the absence of β-Adducin, spine gains and losses were more than twice as frequent as in wild-type cultures (Figures 2C and 2D)" ..."we reintroduced the protein into CA1. The GFP-β-Adducin construct ...completely restored spine stability (Figure 2D)." Fig.3: "Specific Increase in AZ Lability, but No Alterations in Synapse Numbers in β-Adducin-/- Mice Housed under Control Conditions" Fig.4: "Synapse Disassembly in Enriched Mice Depends on phosphorylation of β-Adducin Involving PKC" Fig.5: "Failure to Increase Synapse, but Not Thorn Numbers at LMTs upon Enrichment in Mice Lacking β-Adducin" Fig.6: "Failure to Increase Synapse, but Not Spine Numbers in CA1 upon Enrichment in Mice Lacking β-Adducin" Model: Fig.8 "Relationship between Learning, Environmental Enrichment, and Connectivity Rearrangements in the Adult" Discussion: "We have shown that mice lacking β-Adducin have a specific deficit to assemble new synapses under conditions of enhanced plasticity" Note: I did not select the "regulation of..." version of the 'synapse assembly (GO:0007416)' term because of the known role of beta-adducin as a F-actin capping protein.. Experimental description: - "β-Adducin-/- mice (B6.129-β-Adducintm1Feb/Ibcm; Gilligan et al., 1999) were generously provided ..."

Annotated activities:
1. activity of Add2 [PMID 21435558]
   part of: synapse assembly [PMID 21435558]

Gene products: Add2